Drug: Idalopirdine (USAN/INN)
KEGG drug D10710

## Properties
  Formula: C20H19F5N2O
  Exact mass: 398.1418
  Mol weight: 398.37

## Efficacy
  Dementia therapeutic agent, Serotonin 5-HT6 receptor antagonist

## Targets
  HTR6
  HTR2C

## Classification
  Target-based classification of drugs > G Protein-coupled receptors > Rhodopsin family > Serotonin > HTR2C
  Target-based classification of drugs > G Protein-coupled receptors > Rhodopsin family > Serotonin > HTR6

## Comment
  Treatment of Alzheimer's type dementia
  Chemical structure group: DG01878

## Cross-references
  CAS: 467459-31-0
  PubChem: 254741671
